# ZNF674 protein (gene ZNF674, UniProt A6QP08, BMDBP01729)

Organism: Bos taurus
Type: enzyme
General function: Involved in nucleic acid binding

## Associated metabolites
trans-Aconitic acid; Zinc